Pathway figure: Schematic summary of bile acid (BA) biosynthesis, transport and metabolism
Paper: Intestinal microbiome and NAFLD: molecular insights and therapeutic perspectives. Haiming Hu, et al. J Gastroenterol. 2020;55(2):142-158. PMC6981320, Fig. 3

Caption: Schematic summary of bile acid (BA) biosynthesis, transport and metabolism. BAs are synthesized in hepatocytes via cytochrome P450 (CYP)-mediated oxidation of cholesterol to the primary bile acids through “classical” and “alternative” pathways, in which cholesterol 7-α-monooxygenase (CYP7A1) and sterol 27-hydroxylase (CYP27A1) are the major limited enzymes, respectively. BAs are transported into the bile canaliculus by bile salt export pump (BSEP). In ileum, bile salts are reabsorbed via apical sodium-dependent bile salt transporter (ASBT) in terminal ileum enterocytes. Activation of farnesoid X receptor (FXR) by bile salts releases fibroblast growth factor 19 (FGF19) into the portal circulation. FGF19 binds to its receptor fibroblast growth factor receptor 4 (FGFR4), and inhibits CYP7A1, thus repressing bile acid synthesis in hepatocytes. BAs in ileum enterocytes can also be secreted into the portal vein by organic solute transporter α/β (OST α/β), and then transported to hepatocytes via Na+-taurocholate cotransporting polypeptide (NTCP). In liver, BAs from the portal circulation bind to FXR, which activates small heterodimer partner (SHP) to repress CYP7A1. Primary bile acids (CA, CDCA) from the host are ligands for FXR, while secondary bile acids (LCA, DCA) from the microbiota are preferential ligands for Takeda-G-protein-receptor 5 (TGR5, also known as GPBAR1). In the ileal endocrine cells (L cells), activation of TGR5 stimulates the release of glucagon-like peptide-1 (GLP-1), which induces insulin secretion from the pancreas, and suppresses appetite and slows down gastric emptying. In addition, GLP-1 can inhibit liver fat accumulation via the cAMP/AMPK signaling pathway. CA cholic acid, CDCA chenodeoxycholic acid, LCA lithocholic acids, DCA deoxycholic acid, FFA free fatty acid, SREBP-1 sterol regulatory element-binding protein 1
